Data on one enzyme class from the literature (BRENDA)

Natural substrates and products:
- eicosanoyl-CoA + 4 methylmalonyl-CoA + 8 NADPH + 8 H+ -> tetramethyl-branched mycocerosoyl-CoA + 4 CoA + 4 CO2 + 8 NADP+ + 4 H2O (fatty acid biosynthesis); Mycobacterium tuberculosis [Rainwater 1985, Mathur 1992, Fitzmaurice 1998, Fernandes 1998, Li 2001]

Substrates and products:
- eicosanoyl-CoA + 4 methylmalonyl-CoA + 4 NADPH -> 2,4,6,8-tetramethyloctacosanoyl-CoA + 4 CoA + 4 CO2 + 4 NADP+; Mycobacterium tuberculosis [Rainwater 1985]
- eicosanoyl-CoA + 4 methylmalonyl-CoA + 8 NADPH + 8 H+ -> tetramethyl-branched mycocerosoyl-CoA + 4 CoA + 4 CO2 + 8 NADP+ + 4 H2O; Mycobacterium tuberculosis [Mathur 1992, Fitzmaurice 1998, Fernandes 1998, Li 2001]
- eicosanoyl-CoA + 4 methylmalonyl-CoA + 8 NADPH + 8 H+ -> tetramethyl-branched mycocerosoyl-CoA + 4 CoA + 4 CO2 + 8 NADP+ + 4 H2O (multifunctional enzyme, specific for methylmalonyl-CoA, cannot be replaced by malonyl-CoA, n-acyl-CoAs of C-6 to C-20 are substrates); Mycobacterium tuberculosis [Rainwater 1985]
- hexanoyl-CoA + methylmalonyl-CoA + NADPH -> ? (best substrate); Mycobacterium tuberculosis [Rainwater 1985]

Cofactors:
- NADPH; Mycobacterium tuberculosis [Rainwater 1985]

Inhibitors (-):
- bovine serum albumin; Mycobacterium tuberculosis [Rainwater 1985]
- CoA (1 mM, weak inhibition); Mycobacterium tuberculosis [Rainwater 1985]
- NADPH (above 0.5 mM, weak inhibition); Mycobacterium tuberculosis [Rainwater 1985]

Specific activity:
- 0.014 µmol/min/mg; Mycobacterium tuberculosis [Rainwater 1985]

Subunits:
- dimer (2 * 238000, SDS-PAGE); Mycobacterium tuberculosis [Rainwater 1985]
- dimer (2 * 238000, amino acid composition); Mycolicibacterium smegmatis [Rainwater 1985]

Molecular weight:
- 238000 Da (2 * 238000, SDS-PAGE); Mycobacterium tuberculosis [Rainwater 1985]
- 238000 Da (2 * 238000, amino acid composition); Mycolicibacterium smegmatis [Rainwater 1985]
- 490000 Da (gel filtration); Mycobacterium tuberculosis [Rainwater 1985]

pH optimum:
- 7.5; Mycobacterium tuberculosis [Rainwater 1985]

Stability:
- stabilized by glycerol; Mycobacterium tuberculosis [Rainwater 1985]

Storage:
- -20°C, glycerol-buffer, stable for at least 1 month; Mycobacterium tuberculosis [Rainwater 1985]

Organic solvents:
- Glycerol (stable in 10% glycerol); Mycobacterium tuberculosis [Rainwater 1985]

Crystal structure:
- crystal structure of mycocerosic acid synthase based on structures of its condensing and modifying regions. The modifying region displays a dimeric linker-based organization; Mycolicibacterium smegmatis [Herbst 2016]

Enzyme: EC 2.3.1.111: mycocerosate synthase.
Synonyms: mycocerosic acid synthase
MetaCyc pathways: dimycocerosyl phthiocerol biosynthesis; dimycocerosyl triglycosyl phenolphthiocerol biosynthesis
Protein:
- Mycobacterium tuberculosis, Mycolicibacterium smegmatis [Rainwater 1985]
- var. bovis Bacillus Calmette-Guerin; Mycobacterium tuberculosis [Mathur 1992, Fitzmaurice 1998, Fernandes 1998, Li 2001]
- pks5 (A0R1E8); Mycolicibacterium smegmatis, Mycolicibacterium smegmatis ATCC 700084 [Herbst 2016]
Names used:
- Pks5; Mycolicibacterium smegmatis [Herbst 2016]

References:
[Rainwater 1985] Rainwater, D.L.; Kolattokudy, P.E. Fatty acid biosynthesis in Mycobacterium tuberculosis var. bovis Bacillus Calmette-Guerin. Purification and characterization of a novel fatty acid synthase, mycocerosic acid synthase, which elongates n-fatty acyl-CoA with methylmalonyl-CoA (1985), J. Biol. Chem., 260, 616-623.
[Mathur 1992] Mathur, M.; Kolattokudy, P.E. Molecular cloning and sequencing of the gene for mycocerosic acid synthase, a novel fatty acid elongating multifunctional enzyme, from Mycobacterium tuberculosis var. bovis Bacillus Calmette-Guerin (1992), J. Biol. Chem., 267, 19388-19395.
[Fitzmaurice 1998] Fitzmaurice, A.M.; Kolattukudy, P.E. An acyl-CoA synthase (acoas) gene adjacent to the mycocerosic acid synthase (mas) locus is necessary for mycocerosyl lipid synthesis in Mycobacterium tuberculosis var. bovis BCG (1998), J. Biol. Chem., 273, 8033-8039.
[Fernandes 1998] Fernandes, N.D.; Kolattukudy, P.E. A newly identified methyl-branched chain fatty acid synthesizing enzyme from Mycobacterium tuberculosis var. bovis BCG (1998), J. Biol. Chem., 273, 2823-2828.
[Li 2001] Li, M.S.; Monahan, I.M.; Waddell, S.J.; Mangan, J.A.; Martin, S.L.; Everett, M.J.; Butcher, P.D. cDNA-RNA subtractive hybridization reveals increased expression of mycocerosic acid synthase in intracellular Mycobacterium bovis BCG (2001), Microbiology, 147, 2293-2305.
[Herbst 2016] Herbst, D.A.; Jakob, R.P.; Zaehringer, F.; Maier, T. Mycocerosic acid synthase exemplifies the architecture of reducing polyketide synthases (2016), Nature, 531, 533-537 .